Caption: Conversion of glucose to pyruvate (glycolysis) and oxidation of amino acids to carboxylic acids (Stickland metabolism) generate NADH. Proline reductase (1), glycine reductase (2) and the succinate-acetyl CoA pathway to butyrate (3, 4) generate NAD+. Solid lines indicate single enzyme steps, whereas dotted lines indicate multienzyme steps in the pathways. Specific pathways and genes that encode the relevant enzymes are denoted as follows: (1) D-proline reductase (CD3236–3244, prd); (2) glycine reductase (CD2348-CD2358, grd); (3) succinate reduction (CD2344–CD2338); (4) conversion of acetyl CoA to butyryl CoA (CD1054–CD1059); (5) ethanolamine utilization (CD1906-CD1925, eut); and (6) alcohol dehydrogenase (CD2966, adhE). In the prdR mutant, the prd genes were underexpressed, but the other indicated pathways were all overexpressed at least 5-fold compared to the wild-type.
Paper: Role of the Global Regulator Rex in Control of NAD+-Regeneration in Clostridioides (Clostridium) difficile. Laurent Bouillaut, et al. Mol Microbiol. ;111(6):1671-1688. PMC6561804, F1
Pathway figure: Role of the Global Regulator Rex in Control of NAD+-Regeneration in Clostridioides (Clostridium) difficile
